Signed pathway graph from NCI-PID. Organism: Homo sapiens.

- E2/ERA activates transcription of (+) NRIP1; XBP1; PISD; Cyclin D1; AP1B1; ATP5J; TFF1; NDUFV3; DSCAM; COL18A1; SOD1; FOXA1
- NCOA3 activates transcription of (+) NRIP1; XBP1; SOD1; TFF1; DSCAM
- DHT/AR activates transcription of (+) PSA; Probasin
- 9cRA activates transcription of (+) VTN; FOXA1
- NFI activates transcription of (+) C4BPB
- NFI represses transcription of (-) Cyclin D1
- SP1 activates transcription of (+) APOB; Cyclin D1
- AP1 activates transcription of (+) Cyclin D1
- BRCA1 activates transcription of (+) CDKN1B
- CEBPB activates transcription of (+) SERPINA1
- Cbp/p300 activates transcription of (+) Cyclin D1
- FOXA activates transcription of (+) C4BPB
- NR2F2 represses transcription of (-) APOB
- POU2F1 activates transcription of (+) Cyclin D1
- FOXA2 activates transcription of (+) FOXA1
- FOXA2 represses transcription of (-) GCG; SCGB1A1
- FOXA1 activates transcription of (+) Cyclin D1; VTN; PSA; GCG; Probasin; APOB; NRIP1; XBP1; SHH; PISD; CDKN1B; INS; AP1B1; ATP5J; SCGB1A1; TFF1; CYP2C18; NDUFV3; SFTPD; DSCAM; NKX3-1; SERPINA1; Spermine binding protein; SFTPA; COL18A1; SOD1; FOXA2
- FOXA1 promotes (+) chromatin remodeling (process)
- DHT/AR/FOXA1 is a complex of FOXA1, DHT/AR
- INS represses transcription of (-) FOXA1
- chromatin remodeling activates transcription of (+) Cyclin D1

Genes (32): AP1B1, APOB, AR, ATP5PF, BRCA1, C4BPB, CDKN1B, CEBPB, COL18A1, CYP2C18, DSCAM, FOXA1, FOXA2, GCG, INS, NCOA3, NDUFV3, NFIC, NKX3-1, NR2F2, NRIP1, PISD, POU2F1, SCGB1A1, SERPINA1, SFTPD, SHH, SOD1, SP1, TFF1, VTN, XBP1

Pathway: FOXA1 transcription factor network